phosphatidylethanolamine biosynthesis III

Organism: Arabidopsis thaliana
Source: AraCyc PMN 17

Reactions in order:
1. a 3-O-sn-phosphatidyl-L-serine + ethanolamine <=> an L-1-phosphatidylethanolamine + L-serine (EC 2.7.8.29; RXN-1382)
   no enzyme is linked to this step in the database

Identifier: PWY-6273
Pathway class: Phosphatidylethanolamine Biosynthesis
References: PMID 17449644

Summary:
Supporting evidence for this pathway in Arabidopsis thaliana col: This pathway is on the list of Accept-If-Predicted Pathways (AIPP) generated for the COMET project, which includes pathways that are present widely throughout the plant kingdom. The AIPP list contains pathways that are automatically accepted if they are predicted for any plant species database. However, AIPP pathways are not automatically imported into databases if they are not predicted by the Pathologic program. Summary from MetaCyc: Phospholipids are the major structural components of biological membranes in plants, animals, and yeasts. In plants, phospholipids predominate extra-chloroplast membranes including the plasma membrane, mitochondria membrane, endoplasmic reticulum, and microsomal membrane, with phosphatidylcholine and phosphatidylethanolamine being the major constituents. Phospholipids are mostly synthesized in the endoplasmic reticulum membrane. Once synthesized, they are transported to other phospholipid containing membranes. At least three different pathways contribute to the biosynthesis of an L-1-phosphatidylethanolamine in plants: The decarboxylation pathway (phosphatidylserine and phosphatidylethanolamine biosynthesis I), the O-phosphoethanolamine transfer pathway (phosphatidylethanolamine biosynthesis II), and the base (head group) exchange pathway (phosphatidylethanolamine biosynthesis III). The phosphoethanolamine transfer pathway is believed to be the major pathway in plants.
